Valine, leucine and isoleucine biosynthesis

Organism: Saccharomyces cerevisiae S288C
Source: YMDB

Proteins
Branched-chain-amino-acid aminotransferase, cytosolic (BAT2, YJR148W, P47176); Isoleucyl-tRNA synthetase, mitochondrial (ISM1, YPL040C, P48526); Branched-chain-amino-acid aminotransferase, mitochondrial (BAT1, YHR208W, P38891); Isoleucyl-tRNA synthetase, cytoplasmic (ILS1, YBL076C, P09436); Ketol-acid reductoisomerase, mitochondrial (ILV5, YLR355C, P06168); 2-isopropylmalate synthase 2, mitochondrial (LEU9, YOR108W, Q12166); 2-isopropylmalate synthase (LEU4, YNL104C, P06208); Threonine dehydratase, mitochondrial (ILV1, YER086W, P00927); Catabolic L-serine/threonine dehydratase (CHA1, YCL064C, P25379); Valyl-tRNA synthetase, mitochondrial (VAS1, YGR094W, P07806); Leucyl-tRNA synthetase, cytoplasmic (CDC60, YPL160W, P26637); Leucyl-tRNA synthetase, mitochondrial (NAM2, YLR382C, P11325); 3-isopropylmalate dehydratase (LEU1, YGL009C, P07264); 3-isopropylmalate dehydrogenase (LEU2, YCL018W, P04173); Pyruvate dehydrogenase E1 component subunit alpha, mitochondrial (PDA1, YER178W, P16387); Pyruvate dehydrogenase E1 component subunit beta, mitochondrial (PDB1, YBR221C, P32473); Acetolactate synthase catalytic subunit, mitochondrial (ILV2, YMR108W, P07342); Dihydroxy-acid dehydratase, mitochondrial (ILV3, YJR016C, P39522)

Metabolites
L-Isoleucine; (S)-2-Aceto-2-hydroxybutanoic acid; (R)-2,3-Dihydroxy-isovalerate; (R)-2,3-Dihydroxy-3-methylvalerate; 2-Ketobutyric acid; 2-Isopropylmalic acid; L-Valine; (S)-3-methyl-2-oxovaleric acid; Pyruvic acid; (S)-2-Acetolactate; L-Threonine; Acetyl-CoA; Alpha-Ketoisovaleric acid; 3-Isopropylmalate; L-Leucine; Ketoleucine; (S)-2-acetyl-2-hydroxybutanoate; 2-Isopropylmaleic acid; (2R,3S)-3-isopropylmalate(2-); 2-oxobutanoate; 3-methyl-2-oxobutanoate; (S)-3-methyl-2-oxovalerate; 4-Methyl-2-oxopentanoate; pyruvate; (R)-2,3-Dihydroxy-3-methylbutanoate; (2R,3R)-2,3-Dihydroxy-3-methylpentanoate

Reactions of these enzymes among the pathway's metabolites
1. L-Isoleucine + hydron => Carbon dioxide + (S)-3-methyl-2-oxovaleric acid; enzyme: Branched-chain-amino-acid aminotransferase, cytosolic (BAT2)
2. 3-Isopropylmalate <=> water + 2-Isopropylmaleic acid; enzyme: 3-isopropylmalate dehydratase (LEU1)
3. water + 2-Isopropylmaleic acid <=> 2-Isopropylmalic acid; enzyme: 3-isopropylmalate dehydratase (LEU1)
4. 2-Isopropylmalic acid + Coenzyme A <=> Acetyl-CoA + water + Alpha-Ketoisovaleric acid; enzyme: 2-isopropylmalate synthase 2, mitochondrial (LEU9), 2-isopropylmalate synthase (LEU4)
5. Acetyl-CoA + Alpha-Ketoisovaleric acid + water => 2-Isopropylmalic acid + hydron + Coenzyme A; enzyme: 2-isopropylmalate synthase 2, mitochondrial (LEU9), 2-isopropylmalate synthase (LEU4)
6. (R)-2,3-Dihydroxy-3-methylvalerate => water + (S)-3-methyl-2-oxovaleric acid; enzyme: Dihydroxy-acid dehydratase, mitochondrial (ILV3)
7. (R)-2,3-Dihydroxy-isovalerate => Alpha-Ketoisovaleric acid + water; enzyme: Dihydroxy-acid dehydratase, mitochondrial (ILV3)